Possible Homo sapiens genes, matched automatically to the figure's text: GPX4, GCLC, SLC7A11, GCLM, SRXN1

Caption: p21 orchestrates a unified resilience program via two parallel protective pathways. The left (Nrf2-independent pathway) stabilises GPX4 protein through the LUBAC complex. The right (Nrf2-dependent pathway, highlighted in purple) drives GSH synthesis (GCLC/GCLM, SLC7A11, SRXN1). Elevated GSH acts as the convergent downstream effector: it provides the essential cofactor for GPX4 catalytic activity (detoxifying lipid hydroperoxides and blocking ferroptosis) and directly chelates excess Cu+ (preventing aggregation of lipoylated TCA-cycle proteins and blocking cuproptosis). This shared p21–Nrf2–GSH axis (purple box) represents a novel conceptual model proposed in this perspective, suggesting a potential broad-spectrum resistance mechanism against metal-induced regulated cell death. Green arrows indicate activation; red hammer-head arrows indicate inhibition. Note: Solid lines/arrows represent experimentally established mechanisms supported by cited literature. The unified p21–Nrf2–GSH axis (purple box) and its proposed broad-spectrum role in suppressing both ferroptosis and cuproptosis represent a novel conceptual model introduced in this perspective
Paper: The p21 resilience network: a conceptual framework linking senescence to ferroptosis and cuproptosis resistance. Shantanu Gupta, et al. NPJ Syst Biol Appl. 2026;12(NA). PMC13103065, F1
Pathway figure: p21 orchestrates a unified Nrf2–GSH axis that simultaneously suppresses ferroptosis and cuproptosis
